Curated chemical-gene interactions, Comparative Toxicogenomics Database
Organism: Rattus norvegicus

The compound results in increased expression of protein:
- Akt1, Bcl2, Ctnnb1, Gsk3b, Mapk3, Rela, S100b (PMID 28732690)

Interactions in context:
- [Cromolyn Sodium co-treated with Chitosan] inhibits the reaction [the compound results in increased expression of AKT1 protein] (PMID 28732690)
- [Cromolyn Sodium co-treated with Chitosan] inhibits the reaction [the compound results in increased expression of BCL2 protein] (PMID 28732690)
- [Cromolyn Sodium co-treated with Chitosan] inhibits the reaction [the compound results in increased expression of CTNNB1 protein] (PMID 28732690)
- [Cromolyn Sodium co-treated with Chitosan] inhibits the reaction [the compound results in increased expression of GSK3B protein] (PMID 28732690)
- [Cromolyn Sodium co-treated with Chitosan] inhibits the reaction [the compound results in increased expression of MAPK3 protein] (PMID 28732690)
- [Cromolyn Sodium co-treated with Chitosan] inhibits the reaction [the compound results in increased expression of RELA protein] (PMID 28732690)
- [Cromolyn Sodium co-treated with Chitosan] inhibits the reaction [the compound results in increased expression of S100P protein] (PMID 28732690)

Effects on cell and tissue processes:
- the compound results in increased lipid catabolic process (PMID 28732690)

Compound: Dimethylhydrazines (MeSH D004127)
